EC 1.14.14.154, sterol 14alpha-demethylase (SABIO-RK enzyme)
Class: Oxidoreductases > Acting on paired donors with incorporation of molecular oxygen > With reduced flavin or flavoprotein as one donor, and incorporation of one atom of oxygen

Reactions measured:
- 3 H+ + 3 NADPH + 3 O2 + Lanosterol <-> 4 H2O + 3 NADP+ + Formate + 4,4-Dimethyl-5alpha-cholesta-8,14,24-trien-3beta-ol
- 3 H+ + 3 NADPH + 3 O2 + 24,25-Dihydrolanosterol <-> 4 H2O + 3 NADP+ + Formate + 4,4-Dimethyl-5alpha-cholesta-8,14-dien-3beta-ol
- Ketoconazole + CYP51m <-> Enzyme-inhibitor complex
- Itraconazole + CYP51m <-> Enzyme-inhibitor complex
- Fluconazole + CYP51m <-> Enzyme-inhibitor complex
- 3 H+ + 3 NADPH + 3 O2 + Eburicol <-> 4 H2O + 3 NADP+ + Formate + 14-Demethyleburicol
- 3 H+ + 3 NADPH + 3 O2 + Obtusifoliol <-> 4 H2O + 3 NADP+ + Formate + 4alpha-Methyl-5alpha-ergosta-8,14,24(28)-trien-3beta-ol
- Eburicol + CYP51B <-> Enzyme-ligand complex
- Obtusifoliol + CYP51B <-> Enzyme-ligand complex
- CYP51B + (R)-N-(1-(2,4-Dichlorophenyl)-2-(1H-imidazol-1-yl)ethyl)-4-(5-phenyl-1,3,4-oxadiazol-2-yl)benzamide <-> Enzyme-inhibitor complex
- Voriconazole + CYP51B <-> Enzyme-inhibitor complex
- Lanosterol + CYP51 <-> Enzyme-ligand complex
- Eburicol + CYP51 <-> Enzyme-ligand complex
- Obtusifoliol + CYP51 <-> Enzyme-ligand complex
- CYP51 + 31-Norlanosterol <-> Enzyme-ligand complex
- CYP51 + Posaconazole <-> Enzyme-inhibitor complex
- CYP51 + Oteseconazole <-> Enzyme-inhibitor complex